# Muscular Atrophy
Organism: Homo sapiens
Source: DisGeNet, disease

Members (14):
- AKT1, AMPD1, CITED2, CTNNB1, FBXO32, GH1, GSK3B, IGF1, KCNH2, SOD1, TNF, TRIM63, TTPA, WWTR1